MNXR156330: 2HIBUPGLUC Sitr

Reaction: 2-hydroxy S-ibuprofen-glucuronide [side 1] = 2-hydroxy S-ibuprofen-glucuronide [side 2]
Mass and charge balanced. Transport between compartments.

The same reaction in each source database:
- BiGG 2HIBUPGLUC_Sitr (2HIBUPGLUC Sitr): 2-hydroxy S-ibuprofen-glucuronide [cytosol] = 2-hydroxy S-ibuprofen-glucuronide [endoplasmic reticulum]
- BiGG 2HIBUPGLUC_Sthv (Release of 2-hydroxy S-ibuprofen-glucuronide into hepatic vein): 2-hydroxy S-ibuprofen-glucuronide [extracellular] = 2-hydroxy S-ibuprofen-glucuronide [cytosol]
- BiGG EX_2hibupglu__S_e (Exchange reaction for 2-hydroxy S-ibuprofen-glucuronide in hepatic vein): 2-hydroxy S-ibuprofen-glucuronide [model boundary] = 2-hydroxy S-ibuprofen-glucuronide [extracellular]
